MANF: A Novel Endoplasmic Reticulum Stress Response Protein—The Role in Neurological and Metabolic Disorders
MANF: A Novel Endoplasmic Reticulum Stress Response Protein—The Role in Neurological and Metabolic Disorders. Yang Yu, et al. Oxid Med Cell Longev. 2021;2021:6467679. PMC8568515, F1

Hypothetic involvement of MANF in UPR pathway and related diseases. (a) MANF displayed expression variation and protective effects on neurological and metabolic diseases involving neurodegenerative diseases, myocardial ischemia, type I diabetes, and several tumors, which could be a potential prognostic marker or a therapeutic target. The circulating MANF variated in diabetes mellitus and PCOS [, ]. With bioinformatic analysis, increased expression of MANF was correlated with a poorer prognosis in cholangiocarcinoma and hepatocellular carcinoma [, ]. Moreover, MANF exhibited varying degrees of protective effects in vitro and in vivo. Overexpression or using recombinant MANF could promote dopaminergic neuron survival and improve behavior in neurodegenerative and stroke models. MANF overexpression ameliorated HepG2 cell steatosis and inhibited lipogenesis. Also, recombinant MANF protected cardiac myocytes from ischemia/reperfusion-mediated cell death. (b) When ER stress happens, ATF6, IRE2, and PERK separately activate, resulting in apoptosis and autophagy. MANF could interact with BiP, the endoplasmic reticulum chaperone, and finally promote cell survival. ATF6 would be transferred to the Golgi complex and be cleaved into two parts. Then, ATF6 acts as a transcription factor, resulting in the expression alteration of MANF, Xbp1, and CHOP. Meanwhile, IRE1 could be activated through phosphorylation and dimerization, resulting in upregulated expression of MANF and chaperones. Also, IRE1 enables JNK phosphorylation and upregulates the expression of NF-κB, then inducing apoptosis and autophagy. The activated PERK effects with eIF2α leading to the translation of ATF4 and antioxidant response.

Text mining of the figure suggests these Homo sapiens genes: EIF2A, ELF2, ATF4, XBP1, MANF
Text mining of the figure suggests these Mus musculus genes: Pd, Ad, Eif2a, Elf2, Atf4, Xbp1, Manf, Rip
